SBML model, repository egonw/lipidmaps-wp-curation: WP5199
Converted automatically from a diagram. The converter did not recognize some arrows, so a reaction below may stand for an inhibition or another kind of link.

Phosphatidylinositol 4,5-bisphosphate -- also known as PtdIns(4,5)P2 or PIP2 or PI(4,5)P2 -- acts as a central component in the process of bridge stability during the final steps of cytokinesis. Furthermore, PtdIns(4,5)P2 shows bidirectional interactions with many different metabolites such as anillin, ERM-complex. But also Septin2, F-actin and other depicted components visualized in the pathway are required to finalize cytokinesis between two sister cells.
[STIMULATION:id80f3f00a] Invalid interaction type. [TRANSCRIPTION_TRANSLATION:id2bbe3e4d] Invalid interaction type. [STIMULATION:idbebe2834] Invalid interaction type. [STIMULATION:ida70d92c] Invalid interaction type. [STIMULATION:id2007bced] Invalid interaction type. [BINDING:id51666eb8] Invalid interaction type as an input to reaction. [HeterodimerAssociationReaction:idd293027c] Reaction should contain at least 2 reactants. GraphId: idd293027c [HeterodimerAssociationReaction:idf0c46aff] Reaction should contain at least 2 reactants. GraphId: idf0c46aff [HeterodimerAssociationReaction:id7e1fe01e] Reaction should contain at least 2 reactants. GraphId: id7e1fe01e [HeterodimerAssociationReaction:id52c7f7eb] Reaction should contain at least 2 reactants. GraphId: id52c7f7eb [HeterodimerAssociationReaction:idd491ecc7] Reaction should contain at least 2 reactants. GraphId: idd491ecc7 [HeterodimerAssociationReaction:idbccb4eae] Reaction should contain at least 2 reactants. GraphId: idbccb4eae [HeterodimerAssociationReaction:idd9a53403] Reaction should contain at least 2 reactants. GraphId: idd9a53403 [HeterodimerAssociationReaction:id8a798f6f] Reaction should contain at least 2 reactants. GraphId: id8a798f6f [HeterodimerAssociationReaction:idd38ade46] Reaction should contain at least 2 reactants. GraphId: idd38ade46 [HeterodimerAssociationReaction:id190a3b7] Reaction should contain at least 2 reactants. GraphId: id190a3b7 [HeterodimerAssociationReaction:idc20351cd] Reaction should contain at least 2 reactants. GraphId: idc20351cd [HeterodimerAssociationReaction:id5d2c9ec3] Reaction should contain at least 2 reactants. GraphId: id5d2c9ec3


Species
- PtdIns(3,4,5)P3: symbol species_0; initial 0; CHEBI:83416
- RACGAP1: symbol species_1; initial 0; UniProt Q9H0H5 RACGAP1
- MYL2: symbol species_2; initial 0; UniProt Q6IB42
- Septin-2: symbol species_3; initial 0; UniProt Q15019 SEPTIN2
- Moesin: symbol species_4; initial 0; UniProt P26038 MSN
- RAB35: symbol species_5; initial 0; UniProt Q15286 RAB35
- AFAP1: symbol species_6; initial 0; UniProt Q8N556 AFAP1
- f9e28: symbol species_7; initial 0
- Phosphoinositides metabolism: symbol species_8; initial 0
- Anillin: symbol species_9; initial 0; UniProt Q9NQW6 ANLN
- OCLR1: symbol species_10; initial 0; UniProt Q01968 OCRL
- Ezrin
: symbol species_11; initial 0; UniProt P15311 EZR
- PtdIns(4,5)P2: symbol species_12; initial 0; CHEBI:83419
- e1ed5: symbol species_13; initial 0
- KIF23: symbol species_14; initial 0; UniProt Q02241 KIF23
- RhoA: symbol species_15; initial 0; Ensembl ENSG00000067560
- PCL: symbol species_16; initial 0; CHEBI:53200
- Radixin: symbol species_17; initial 0; UniProt P35241 RDX
- CDP-DAG: symbol species_18; initial 0; CHEBI:17962

Reactions
1. iddf8dd1d0 (biochemical reaction): Phosphoinositides metabolism => PtdIns(4,5)P2
2. ida70d92c: AFAP1 => Septin-2
3. id190a3b7: RAB35 => OCLR1
   PMID 21706022
4. id80f3f00a: e1ed5 => Anillin
5. idbebe2834: MYL2 => AFAP1
6. id52c7f7eb: MYL2 => Anillin
   PMID 20178751
7. id5d2c9ec3: e1ed5 => PtdIns(4,5)P2
8. id2007bced: MYL2 => Septin-2
9. id7e1fe01e: Septin-2 => Anillin
   PMID 20178751
10. idf0c46aff: Septin-2 => PtdIns(4,5)P2
   PMID 22197245
11. id2bbe3e4d (biochemical reaction): OCLR1 => PtdIns(4,5)P2
   PMID 21971085
12. idbccb4eae: RhoA => PtdIns(4,5)P2
   PMID 24914539
13. idd293027c: Anillin => RhoA
   PMID 20178751
14. id8a798f6f: f9e28 => AFAP1
15. idc20351cd: AFAP1 => Anillin
   PMID 20178751
16. idd38ade46: AFAP1 => f9e28
17. idd9a53403: Anillin => PtdIns(4,5)P2
   PMID 22197245
18. idd491ecc7: e1ed5 => RhoA
19. id9a8531b7 (biochemical reaction): PtdIns(4,5)P2 => PtdIns(3,4,5)P3 + CDP-DAG
   modifier: f9e28
   catalyst: PCL
   PMID 20308985, PMID 23012232, PMID 25748412